A logical model (Severe acute respiratory syndrome coronavirus 2)

- N_epithelial cell (sa1887): level 1 if sa1685 = 1; otherwise 0
   inputs: N_epithelial cell (sa1685) (activates)
   PMID 28720894
- M_endoplasmic reticulum-Golgi intermediate compartment: level 1 if sa1686 = 1; otherwise 0
   inputs: M_rough endoplasmic reticulum (activates)
   PMID 31226023
- E_endoplasmic reticulum-Golgi intermediate compartment: level 1 if sa1687 = 1; otherwise 0
   inputs: E_rough endoplasmic reticulum (activates)
   PMID 31226023
- S_endoplasmic reticulum-Golgi intermediate compartment: level 1 if sa1688 = 1; otherwise 0
   inputs: S_rough endoplasmic reticulum (activates)
   PMID 31226023
- N (+)ss sgmRNA_rna: level 1 if sa2354 = 1; otherwise 0
   inputs: N ds sgmRNA_rna (activates)
- Orf7a_SARS-CoV-2 virion (sa1986): level 1 if sa2245 = 1; otherwise 0
   inputs: Orf7a_endoplasmic reticulum-Golgi intermediate compartment (activates)
   PMID 31226023
- S2_epithelial cell (sa2063): level 1 if (sa1921 = 1 or sa1537 = 1) and csa368 = 1 and sa1544 = 0; otherwise 0
   inputs: ACE2:SPIKE complex_complex_epithelial cell (csa368) (activates), FURIN (activates), TMPRSS2 (activates), Camostat mesylate_drug (inhibits)
   PMID 32142651, PMID 32362314
- E_epithelial cell: level 1 if (sa1601 = 1 or sa2372 = 1 or csa441 = 1) and csa374 = 1 and sa2023 = 1 and sa2025 = 1 and sa1857 = 1; otherwise 0
   inputs: Nucleocapsid_complex_SARS-CoV-2 virion (csa374) (activates), E_SARS-CoV-2 virion (sa2023) (activates), Orf7a_SARS-CoV-2 virion (sa2025) (activates), M_SARS-CoV-2 virion (activates), S2_epithelial cell (sa1601) (activates), cholesterol_simple_molecule (activates), S1:NRP1 complex_complex (activates)
   PMID 32142651, PMID 32094589, PMID 32047258, PMID 32944968
- M_epithelial cell: level 1 if (sa1601 = 1 or sa2372 = 1 or csa441 = 1) and csa374 = 1 and sa2023 = 1 and sa2025 = 1 and sa1857 = 1; otherwise 0
   inputs: Nucleocapsid_complex_SARS-CoV-2 virion (csa374) (activates), E_SARS-CoV-2 virion (sa2023) (activates), Orf7a_SARS-CoV-2 virion (sa2025) (activates), M_SARS-CoV-2 virion (activates), S2_epithelial cell (sa1601) (activates), cholesterol_simple_molecule (activates), S1:NRP1 complex_complex (activates)
   PMID 32142651, PMID 32094589, PMID 32047258, PMID 32944968
- Orf7a_epithelial cell: level 1 if (sa1601 = 1 or sa2372 = 1 or csa441 = 1) and csa374 = 1 and sa2023 = 1 and sa2025 = 1 and sa1857 = 1; otherwise 0
   inputs: Nucleocapsid_complex_SARS-CoV-2 virion (csa374) (activates), E_SARS-CoV-2 virion (sa2023) (activates), Orf7a_SARS-CoV-2 virion (sa2025) (activates), M_SARS-CoV-2 virion (activates), S2_epithelial cell (sa1601) (activates), cholesterol_simple_molecule (activates), S1:NRP1 complex_complex (activates)
   PMID 32142651, PMID 32094589, PMID 32047258, PMID 32944968
- Orf7a (+)ss sgmRNA_rna: level 1 if sa2346 = 1; otherwise 0
   inputs: Orf7a ds sgmRNA_rna (activates)
- Orf7b (+)ss sgmRNA_rna: level 1 if sa2352 = 1; otherwise 0
   inputs: Orf7b ds sgmRNA_rna (activates)
- Orf8 (+)ss sgmRNA_rna: level 1 if sa2349 = 1; otherwise 0
   inputs: Orf8 ds sgmRNA_rna (activates)
- Orf9b (+)ss sgmRNA_rna: level 1 if sa2350 = 1; otherwise 0
   inputs: Orf9b ds sgmRNA_rna (activates)
- Orf14 (+)ss sgmRNA_rna: level 1 if sa2351 = 1; otherwise 0
   inputs: Orf14 ds sgmRNA_rna (activates)
- E (+)ss sgmRNA_rna: level 1 if sa2344 = 1; otherwise 0
   inputs: E ds sgmRNA_rna (activates)
- S (+)ss sgmRNA_rna: level 1 if sa2345 = 1; otherwise 0
   inputs: S ds sgmRNA_rna (activates)
- M (+)ss sgmRNA_rna: level 1 if sa2343 = 1; otherwise 0
   inputs: M ds sgmRNA_rna (activates)
- Orf7a_endosome: level 1 if csa365 = 1 and sa1858 = 1 and sa1986 = 1 and sa1857 = 1 and sa2052 = 1; otherwise 0
   inputs: Nucleocapsid_complex_SARS-CoV-2 virion (csa365) (activates), E_SARS-CoV-2 virion (sa1858) (activates), Orf7a_SARS-CoV-2 virion (sa1986) (activates), M_SARS-CoV-2 virion (activates), S2_SARS-CoV-2 virion (sa2052) (activates)
   PMID 32142651, PMID 32047258
- M_endosome: level 1 if csa365 = 1 and sa1858 = 1 and sa1986 = 1 and sa1857 = 1 and sa2052 = 1; otherwise 0
   inputs: Nucleocapsid_complex_SARS-CoV-2 virion (csa365) (activates), E_SARS-CoV-2 virion (sa1858) (activates), Orf7a_SARS-CoV-2 virion (sa1986) (activates), M_SARS-CoV-2 virion (activates), S2_SARS-CoV-2 virion (sa2052) (activates)
   PMID 32142651, PMID 32047258
- E_endosome: level 1 if csa365 = 1 and sa1858 = 1 and sa1986 = 1 and sa1857 = 1 and sa2052 = 1; otherwise 0
   inputs: Nucleocapsid_complex_SARS-CoV-2 virion (csa365) (activates), E_SARS-CoV-2 virion (sa1858) (activates), Orf7a_SARS-CoV-2 virion (sa1986) (activates), M_SARS-CoV-2 virion (activates), S2_SARS-CoV-2 virion (sa2052) (activates)
   PMID 32142651, PMID 32047258
- S2_SARS-CoV-2 virion (sa2052): level 1 if sa2188 = 1; otherwise 0
   inputs: S2_SARS-CoV-2 virion (sa2188) (activates)
   PMID 32047258
- S2_SARS-CoV-2 virion (sa2188): level 1 if (sa1524 = 1 or sa1525 = 1) and csa431 = 1; otherwise 0
   inputs: ACE2:SPIKE complex_complex_SARS-CoV-2 virion (activates), CTSB (activates), CTSL (activates)
   PMID 32142651
- Nsp12: level 1 if sa2229 = 1 and sa2241 = 1; otherwise 0
   inputs: pp1ab nsp6-16 (activates), Nsp5 (activates)
   PMID 11907209
- Nsp13: level 1 if sa2229 = 1 and sa2241 = 1; otherwise 0
   inputs: pp1ab nsp6-16 (activates), Nsp5 (activates)
   PMID 11907209
- Nsp16: level 1 if sa2229 = 1 and sa2241 = 1; otherwise 0
   inputs: pp1ab nsp6-16 (activates), Nsp5 (activates)
   PMID 11907209
- Nsp10: level 1 if sa2229 = 1 and sa2241 = 1 or sa2224 = 1 and sa2241 = 1; otherwise 0
   inputs: pp1ab nsp6-16 (activates), Nsp5 (activates), pp1a Nsp6-11 (activates)
   PMID 11907209, PMID 11907209
- Nsp9: level 1 if sa2229 = 1 and sa2241 = 1 or sa2224 = 1 and sa2241 = 1; otherwise 0
   inputs: pp1ab nsp6-16 (activates), Nsp5 (activates), pp1a Nsp6-11 (activates)
   PMID 11907209, PMID 11907209
- Nsp8: level 1 if sa2229 = 1 and sa2241 = 1 or sa2224 = 1 and sa2241 = 1; otherwise 0
   inputs: pp1ab nsp6-16 (activates), Nsp5 (activates), pp1a Nsp6-11 (activates)
   PMID 11907209, PMID 11907209
- Nsp7: level 1 if sa2229 = 1 and sa2241 = 1 or sa2224 = 1 and sa2241 = 1; otherwise 0
   inputs: pp1ab nsp6-16 (activates), Nsp5 (activates), pp1a Nsp6-11 (activates)
   PMID 11907209, PMID 11907209
- Nsp6: level 1 if sa2229 = 1 and sa2241 = 1 or sa2224 = 1 and sa2241 = 1; otherwise 0
   inputs: pp1ab nsp6-16 (activates), Nsp5 (activates), pp1a Nsp6-11 (activates)
   PMID 11907209, PMID 11907209
- Nsp15: level 1 if sa2229 = 1 and sa2241 = 1; otherwise 0
   inputs: pp1ab nsp6-16 (activates), Nsp5 (activates)
   PMID 11907209
- Nsp14: level 1 if sa2229 = 1 and sa2241 = 1; otherwise 0
   inputs: pp1ab nsp6-16 (activates), Nsp5 (activates)
   PMID 11907209
- pp1a Nsp3-11_endoplasmic reticulum (sa2220): level 1 if sa1789 = 1; otherwise 0
   inputs: pp1a (activates)
   PMID 15564471
- pp1ab Nsp3-16_endoplasmic reticulum (sa2221): level 1 if sa1790 = 1; otherwise 0
   inputs: pp1ab (activates)
   PMID 15564471
- pp1a Nsp6-11: level 1 if sa2240 = 1; otherwise 0
   inputs: pp1a Nsp3-11_endoplasmic reticulum (sa2240) (activates)
   PMID 21203998, PMID 15564471
- Nsp3: level 1 if sa2243 = 1 or sa2243 = 1; otherwise 0
   inputs: Nsp3-4_glycosylated (activates)
   PMID 15564471, PMID 15564471
- Nsp4: level 1 if sa2243 = 1 or sa2243 = 1; otherwise 0
   inputs: Nsp3-4_glycosylated (activates)
   PMID 15564471, PMID 15564471
- pp1ab nsp6-16: level 1 if sa2244 = 1; otherwise 0
   inputs: pp1ab Nsp3-16_endoplasmic reticulum (sa2244) (activates)
   PMID 21203998, PMID 15564471
- Host translation_phenotype: level 1 if sa2216 = 0 or sa2216 = 0; otherwise 0
   inputs: Nsp1 (inhibits)
   PMID 23035226, PMID 23035226
- ACE2_epithelial cell (sa2238): level 1 if (sa1921 = 1 or sa1537 = 1) and csa368 = 1 and sa1544 = 0; otherwise 0
   inputs: ACE2:SPIKE complex_complex_epithelial cell (csa368) (activates), FURIN (activates), TMPRSS2 (activates), Camostat mesylate_drug (inhibits)
   PMID 32142651, PMID 32362314
- ACE2_default_compartment: level 1 if (sa1921 = 1 or sa1537 = 1) and csa368 = 1 and sa1544 = 0; otherwise 0
   inputs: ACE2:SPIKE complex_complex_epithelial cell (csa368) (activates), FURIN (activates), TMPRSS2 (activates), Camostat mesylate_drug (inhibits)
   PMID 32142651, PMID 32362314
- pp1a Nsp3-11_endoplasmic reticulum (sa2240): level 1 if sa2220 = 1; otherwise 0
   inputs: pp1a Nsp3-11_endoplasmic reticulum (sa2220) (activates)
   PMID 21203998
- Nsp5: level 1 if sa2244 = 1 or sa2240 = 1; otherwise 0
   inputs: pp1ab Nsp3-16_endoplasmic reticulum (sa2244) (activates), pp1a Nsp3-11_endoplasmic reticulum (sa2240) (activates)
   PMID 21203998, PMID 15564471, PMID 21203998, PMID 15564471
- Nsp3-4: level 1 if sa2244 = 1 or sa2240 = 1; otherwise 0
   inputs: pp1ab Nsp3-16_endoplasmic reticulum (sa2244) (activates), pp1a Nsp3-11_endoplasmic reticulum (sa2240) (activates)
   PMID 21203998, PMID 15564471, PMID 21203998, PMID 15564471
- Nsp3-4_glycosylated: level 1 if sa2242 = 1 or sa2242 = 1; otherwise 0
   inputs: Nsp3-4 (activates)
   PMID 15564471, PMID 15564471
- pp1ab Nsp3-16_endoplasmic reticulum (sa2244): level 1 if sa2221 = 1; otherwise 0
   inputs: pp1ab Nsp3-16_endoplasmic reticulum (sa2221) (activates)
   PMID 21203998
- Orf7a_endoplasmic reticulum-Golgi intermediate compartment: level 1 if sa1875 = 1; otherwise 0
   inputs: Orf7a_rough endoplasmic reticulum (activates)
   PMID 31226023
- Orf6_endoplasmic reticulum-Golgi intermediate compartment: level 1 if sa1874 = 1; otherwise 0
   inputs: Orf6_rough endoplasmic reticulum (activates)
   PMID 31226023
- Orf3a_endoplasmic reticulum-Golgi intermediate compartment: level 1 if sa1873 = 1; otherwise 0
   inputs: Orf3a_rough endoplasmic reticulum (activates)
   PMID 31226023
- Orf8_endoplasmic reticulum-Golgi intermediate compartment: level 1 if sa1879 = 1; otherwise 0
   inputs: Orf8_rough endoplasmic reticulum (activates)
   PMID 31226023
- Orf9b_endoplasmic reticulum-Golgi intermediate compartment: level 1 if sa1878 = 1; otherwise 0
   inputs: Orf9b_rough endoplasmic reticulum (activates)
   PMID 31226023
- Orf14_endoplasmic reticulum-Golgi intermediate compartment: level 1 if sa1877 = 1; otherwise 0
   inputs: Orf14_rough endoplasmic reticulum (activates)
   PMID 31226023
- Orf7b_endoplasmic reticulum-Golgi intermediate compartment: level 1 if sa1876 = 1; otherwise 0
   inputs: Orf7b_rough endoplasmic reticulum (activates)
   PMID 31226023
- Orf6  (+)ss sgmRNA_rna: level 1 if sa2347 = 1; otherwise 0
   inputs: Orf6 ds sgmRNA_rna (activates)
- Orf3a (+)ss sgmRNA_rna: level 1 if sa2348 = 1; otherwise 0
   inputs: Orf3a ds sgmRNA_rna (activates)
- cellular response to exogenous dsRNA_phenotype: level 1 if sa2205 = 0; otherwise 0
   inputs: Nsp15 (inhibits)
   PMID 28484023
- M (-)ss sgmRNA_rna_double membrane vesicle viral factory: level 1 if sa2343 = 1; otherwise 0
   inputs: M ds sgmRNA_rna (activates)
- E (-)ss sgmRNA_rna_double membrane vesicle viral factory: level 1 if sa2344 = 1; otherwise 0
   inputs: E ds sgmRNA_rna (activates)
- S (-)ss sgmRNA_rna_double membrane vesicle viral factory: level 1 if sa2345 = 1; otherwise 0
   inputs: S ds sgmRNA_rna (activates)
- Orf7a (-)ss sgmRNA_rna_double membrane vesicle viral factory: level 1 if sa2346 = 1; otherwise 0
   inputs: Orf7a ds sgmRNA_rna (activates)
- Orf6 (-)ss sgmRNA_rna_double membrane vesicle viral factory: level 1 if sa2347 = 1; otherwise 0
   inputs: Orf6 ds sgmRNA_rna (activates)
- Orf3a (-)ss sgmRNA_rna_double membrane vesicle viral factory: level 1 if sa2348 = 1; otherwise 0
   inputs: Orf3a ds sgmRNA_rna (activates)
- Orf8 (-)ss sgmRNA_rna_double membrane vesicle viral factory: level 1 if sa2349 = 1; otherwise 0
   inputs: Orf8 ds sgmRNA_rna (activates)
- Orf9b (-)ss sgmRNA_rna_double membrane vesicle viral factory: level 1 if sa2350 = 1; otherwise 0
   inputs: Orf9b ds sgmRNA_rna (activates)
- Orf14 (-)ss sgmRNA_rna_double membrane vesicle viral factory: level 1 if sa2351 = 1; otherwise 0
   inputs: Orf14 ds sgmRNA_rna (activates)
- Orf7b (-)ss sgmRNA_rna_double membrane vesicle viral factory: level 1 if sa2352 = 1; otherwise 0
   inputs: Orf7b ds sgmRNA_rna (activates)
- (-)ss gRNA_rna_double membrane vesicle viral factory: level 1 if sa2342 = 1; otherwise 0
   inputs: ds gRNA_rna (activates)
- Orf7b (-)ss sgmRNA_rna_epithelial cell: level 1 if sa2328 = 1 and csa410 = 1; otherwise 0
   inputs: (-)ss gRNA_rna_epithelial cell (activates), Replication transcription complex_complex_double membrane vesicle viral factory (csa410) (activates)
   PMID 8830530
- Orf14 (-)ss sgmRNA_rna_epithelial cell: level 1 if sa2328 = 1 and csa410 = 1; otherwise 0
   inputs: (-)ss gRNA_rna_epithelial cell (activates), Replication transcription complex_complex_double membrane vesicle viral factory (csa410) (activates)
   PMID 8830530
- Orf9b (-)ss sgmRNA_rna_epithelial cell: level 1 if sa2328 = 1 and csa410 = 1; otherwise 0
   inputs: (-)ss gRNA_rna_epithelial cell (activates), Replication transcription complex_complex_double membrane vesicle viral factory (csa410) (activates)
   PMID 8830530
- Orf8 (-)ss sgmRNA_rna_epithelial cell: level 1 if sa2328 = 1 and csa410 = 1; otherwise 0
   inputs: (-)ss gRNA_rna_epithelial cell (activates), Replication transcription complex_complex_double membrane vesicle viral factory (csa410) (activates)
   PMID 8830530
- Orf3a (-)ss sgmRNA_rna_epithelial cell: level 1 if sa2328 = 1 and csa410 = 1; otherwise 0
   inputs: (-)ss gRNA_rna_epithelial cell (activates), Replication transcription complex_complex_double membrane vesicle viral factory (csa410) (activates)
   PMID 8830530
- Orf6 (-)ss sgmRNA_rna_epithelial cell: level 1 if sa2328 = 1 and csa410 = 1; otherwise 0
   inputs: (-)ss gRNA_rna_epithelial cell (activates), Replication transcription complex_complex_double membrane vesicle viral factory (csa410) (activates)
   PMID 8830530
- Orf7a (-)ss sgmRNA_rna_epithelial cell: level 1 if sa2328 = 1 and csa410 = 1; otherwise 0
   inputs: (-)ss gRNA_rna_epithelial cell (activates), Replication transcription complex_complex_double membrane vesicle viral factory (csa410) (activates)
   PMID 8830530
- S (-)ss sgmRNA_rna_epithelial cell: level 1 if sa2328 = 1 and csa410 = 1; otherwise 0
   inputs: (-)ss gRNA_rna_epithelial cell (activates), Replication transcription complex_complex_double membrane vesicle viral factory (csa410) (activates)
   PMID 8830530
- E (-)ss sgmRNA_rna_epithelial cell: level 1 if sa2328 = 1 and csa410 = 1; otherwise 0
   inputs: (-)ss gRNA_rna_epithelial cell (activates), Replication transcription complex_complex_double membrane vesicle viral factory (csa410) (activates)
   PMID 8830530
- M (-)ss sgmRNA_rna_epithelial cell: level 1 if sa2328 = 1 and csa410 = 1; otherwise 0
   inputs: (-)ss gRNA_rna_epithelial cell (activates), Replication transcription complex_complex_double membrane vesicle viral factory (csa410) (activates)
   PMID 8830530
- ds gRNA_rna: level 1 if sa2328 = 1 and csa410 = 1; otherwise 0
   inputs: (-)ss gRNA_rna_epithelial cell (activates), Replication transcription complex_complex_double membrane vesicle viral factory (csa410) (activates)
   PMID 22438542
- M ds sgmRNA_rna: level 1 if sa2327 = 1 and csa410 = 1; otherwise 0
   inputs: M (-)ss sgmRNA_rna_epithelial cell (activates), Replication transcription complex_complex_double membrane vesicle viral factory (csa410) (activates)
   PMID 22438542
- E ds sgmRNA_rna: level 1 if sa2326 = 1 and csa410 = 1; otherwise 0
   inputs: E (-)ss sgmRNA_rna_epithelial cell (activates), Replication transcription complex_complex_double membrane vesicle viral factory (csa410) (activates)
   PMID 22438542, PMID 11142
- S ds sgmRNA_rna: level 1 if sa2325 = 1 and csa410 = 1; otherwise 0
   inputs: S (-)ss sgmRNA_rna_epithelial cell (activates), Replication transcription complex_complex_double membrane vesicle viral factory (csa410) (activates)
   PMID 22438542, PMID 11142
- Orf7a ds sgmRNA_rna: level 1 if sa2324 = 1 and csa410 = 1; otherwise 0
   inputs: Orf7a (-)ss sgmRNA_rna_epithelial cell (activates), Replication transcription complex_complex_double membrane vesicle viral factory (csa410) (activates)
   PMID 22438542
- Orf6 ds sgmRNA_rna: level 1 if sa2323 = 1 and csa410 = 1; otherwise 0
   inputs: Orf6 (-)ss sgmRNA_rna_epithelial cell (activates), Replication transcription complex_complex_double membrane vesicle viral factory (csa410) (activates)
   PMID 22438542
- Orf3a ds sgmRNA_rna: level 1 if sa2322 = 1 and csa410 = 1; otherwise 0
   inputs: Orf3a (-)ss sgmRNA_rna_epithelial cell (activates), Replication transcription complex_complex_double membrane vesicle viral factory (csa410) (activates)
   PMID 22438542
- Orf8 ds sgmRNA_rna: level 1 if sa2321 = 1 and csa410 = 1; otherwise 0
   inputs: Orf8 (-)ss sgmRNA_rna_epithelial cell (activates), Replication transcription complex_complex_double membrane vesicle viral factory (csa410) (activates)
   PMID 22438542
- Orf9b ds sgmRNA_rna: level 1 if sa2320 = 1 and csa410 = 1; otherwise 0
   inputs: Orf9b (-)ss sgmRNA_rna_epithelial cell (activates), Replication transcription complex_complex_double membrane vesicle viral factory (csa410) (activates)
   PMID 22438542
- Orf14 ds sgmRNA_rna: level 1 if sa2319 = 1 and csa410 = 1; otherwise 0
   inputs: Orf14 (-)ss sgmRNA_rna_epithelial cell (activates), Replication transcription complex_complex_double membrane vesicle viral factory (csa410) (activates)
   PMID 22438542
- Orf7b ds sgmRNA_rna: level 1 if sa2318 = 1 and csa410 = 1; otherwise 0
   inputs: Orf7b (-)ss sgmRNA_rna_epithelial cell (activates), Replication transcription complex_complex_double membrane vesicle viral factory (csa410) (activates)
   PMID 22438542
- N ds sgmRNA_rna: level 1 if sa2353 = 1 and csa410 = 1; otherwise 0
   inputs: N  (-)ss sgmRNA_rna (activates), Replication transcription complex_complex_double membrane vesicle viral factory (csa410) (activates)
   PMID 22438542
- N (-)ss sgmRNA_rna: level 1 if sa2354 = 1; otherwise 0
   inputs: N ds sgmRNA_rna (activates)
- Nsp1: level 1 if sa1790 = 1 or sa1789 = 1; otherwise 0
   inputs: pp1ab (activates), pp1a (activates)
   PMID 15564471, PMID 15564471
- Nsp2: level 1 if sa1790 = 1 or sa1789 = 1; otherwise 0
   inputs: pp1ab (activates), pp1a (activates)
   PMID 15564471, PMID 15564471
- Nsp11: level 1 if sa2224 = 1 and sa2241 = 1; otherwise 0
   inputs: pp1a Nsp6-11 (activates), Nsp5 (activates)
   PMID 11907209
- N  (-)ss sgmRNA_rna: level 1 if sa2328 = 1 and csa410 = 1; otherwise 0
   inputs: (-)ss gRNA_rna_epithelial cell (activates), Replication transcription complex_complex_double membrane vesicle viral factory (csa410) (activates)
   PMID 8830530
- (-)ss gRNA_rna_epithelial cell: level 1 if sa1675 = 1 and csa410 = 1; otherwise 0
   inputs: (+)ss gRNA_rna (activates), Replication transcription complex_complex_double membrane vesicle viral factory (csa410) (activates)
   PMID 22438542

This is source (SBML model, repository sybila/biodivine-boolean-models).

Organism: Severe acute respiratory syndrome coronavirus 2 (part 2 of 2)